Set: HORVATH_HYBRIDIZED_CDNAS_LEAVES_UP
Species: Arabidopsis thaliana
Database: PlantGSEA
Description: Upregulated Genes that hybridized preferentially to labeled cDNAs derived from mature leaves from the designated species (Table1 PubmedID:12662315)
Collection: Literature

Genes (11):
- AT5G45170 (Haloacid dehalogenase-like hydrolase (HAD) superfamily protein)
- FBA2 (fructose-bisphosphate aldolase 2)
- RCA (rubisco activase)
- CCB1 (cofactor assembly of complex C)
- AGT (alanine:glyoxylate aminotransferase)
- AT1G61770 (Chaperone DnaJ-domain superfamily protein)
- AT5G45510 (Leucine-rich repeat (LRR) family protein)
- AT5G60680 (transcription initiation factor TFIID subunit (Protein of unknown function, DUF584))
- SHM2 (serine hydroxymethyltransferase 2)
- AT4G32900 (Peptidyl-tRNA hydrolase II (PTH2) family protein)
- SHM1 (serine transhydroxymethyltransferase 1)
